Relations of Homo sapiens PRR23E in Comparative Toxicogenomics Database, through Pathway Commons

PRR23E is affected by Resveratrol [PMID 23557933]; valproic acid [PMID 29154799].